UMP biosynthesis via de novo pathway in Anaeromyxobacter dehalogenans (strain 2CP-C)

Class: Pyrimidine metabolism

Sub-pathway: (S)-dihydroorotate from bicarbonate
Step 2 of 3: Aspartate carbamoyltransferase catalytic subunit, gene pyrB (Adeh_1618), UniProt Q2IIB1, EC 2.1.3.2
  carbamoyl phosphate + L-aspartate = N-carbamoyl-L-aspartate + phosphate + H(+) [RHEA:20013]
  Function: Catalyzes the condensation of carbamoyl phosphate and aspartate to form carbamoyl aspartate and inorganic phosphate, the committed step in the de novo pyrimidine nucleotide biosynthesis pathway.
  Evidence for the pathway: by sequence model
Step 3 of 3: Dihydroorotase, gene pyrC (Adeh_1619), UniProt Q2IIB0, EC 3.5.2.3
  (S)-dihydroorotate + H2O = N-carbamoyl-L-aspartate + H(+) [RHEA:24296]
  Cofactors: Zn(2+)
  Evidence for the pathway: by sequence model

Sub-pathway: orotate from (S)-dihydroorotate (quinone route)
Step 1 of 1: Dihydroorotate dehydrogenase (quinone), gene pyrD (Adeh_1294), UniProt Q2IQI6, EC 1.3.5.2
  (S)-dihydroorotate + a quinone = orotate + a quinol [RHEA:30187]
  Cofactors: FMN
  Location: Cell membrane; Peripheral membrane protein
  Evidence for the pathway: by sequence model

Sub-pathway: UMP from orotate
Step 2 of 2: Orotidine 5'-phosphate decarboxylase, gene pyrF (Adeh_3945), UniProt Q2IGK0, EC 4.1.1.23
  orotidine 5'-phosphate + H(+) = UMP + CO2 [RHEA:11596]
  Function: Catalyzes the decarboxylation of orotidine 5'-monophosphate (OMP) to uridine 5'-monophosphate (UMP).
  Evidence for the pathway: by sequence model
